MNXR178618: RXNQT-4365.c

Reaction: NADP(+) + Primary-Alcohols + CoA = Fatty-Acyl-CoA + NADPH
Not balanced or not checked.
Compounds:
- NADP(+) (MNXM5; chebi:58349), C21H25N7O17P3, charge -3, SMILES NC(=O)C1=CC=C[N+]([C@@H]2O[C@H](COP(=O)([O-])OP(=O)([O-])OC[C@H]3O[C@@H](N4C=NC5=C4N=CN=C5N)[C@H](OP(=O)([O-])[O-])[C@@H]3O)[C@@H](O)[C@H]2O)=C1
- Primary-Alcohols (MNXM680779; seedM:cpd27914), CH3O*, charge 0, SMILES [*]C([H])([H])O[H]
- CoA (MNXM727276; chebi:57287), C21H32N7O16P3S, charge -4, SMILES CC(C)(COP(=O)([O-])OP(=O)([O-])OC[C@H]1O[C@@H](N2C=NC3=C2N=CN=C3N)[C@H](O)[C@@H]1OP(=O)([O-])[O-])[C@@H](O)C(=O)NCCC(=O)NCCS
- Fatty-Acyl-CoA (MNXM729262; seedM:cpd27059), C22H31N7O17P3S*, charge -4, SMILES [*]C(=O)SCCNC(=O)CCNC(=O)[C@H](O)C(C)(C)COP(=O)([O-])OP(=O)([O-])OC[C@H]1O[C@@H](N2C=NC3=C(N)N=CN=C32)[C@H](O)[C@@H]1OP(=O)([O-])[O-]
- NADPH (MNXM738702; chebi:57783), C21H26N7O17P3, charge -4, SMILES NC(=O)C1=CN([C@@H]2O[C@H](COP(=O)([O-])OP(=O)([O-])OC[C@H]3O[C@@H](N4C=NC5=C4N=CN=C5N)[C@H](OP(=O)([O-])[O-])[C@@H]3O)[C@@H](O)[C@H]2O)C=CC1
EC numbers: 1.2.1.-

The same reaction in each source database:
- ModelSEED rxn28952 (RXNQT-4365.c): NADPH + 3 H+ + Fatty-Acyl-CoA = NADP + CoA + Primary-Alcohols
